UMP biosynthesis via de novo pathway in Streptococcus pyogenes serotype M2 (strain MGAS10270)

Class: Pyrimidine metabolism

Sub-pathway: (S)-dihydroorotate from bicarbonate
Step 2 of 3: Aspartate carbamoyltransferase catalytic subunit, gene pyrB (MGAS10270_Spy0699), UniProt Q1JHH2, EC 2.1.3.2
  carbamoyl phosphate + L-aspartate = N-carbamoyl-L-aspartate + phosphate + H(+) [RHEA:20013]
  Function: Catalyzes the condensation of carbamoyl phosphate and aspartate to form carbamoyl aspartate and inorganic phosphate, the committed step in the de novo pyrimidine nucleotide biosynthesis pathway.
  Evidence for the pathway: by sequence model

Sub-pathway: UMP from orotate
Step 1 of 2: Orotate phosphoribosyltransferase, gene pyrE (MGAS10270_Spy0762), UniProt Q1JHA9, EC 2.4.2.10
  orotidine 5'-phosphate + diphosphate = orotate + 5-phospho-alpha-D-ribose 1-diphosphate [RHEA:10380]
  Cofactors: Mg(2+)
  Evidence for the pathway: by sequence model
Step 2 of 2: Orotidine 5'-phosphate decarboxylase, gene pyrF (MGAS10270_Spy0761), UniProt Q1JHB0, EC 4.1.1.23
  orotidine 5'-phosphate + H(+) = UMP + CO2 [RHEA:11596]
  Evidence for the pathway: by sequence model
